Reaction: aldehydo-D-glucuronate + N,6-O-Disulfo-D-glucosamine = 2 H(+) + 3-D-glucosyluronate-N2-,6-disulo-beta-D-glucosamine + H2O
Mass and charge balanced.

The same reaction in each source database:
- ModelSEED: H2O + 3-D-glucuronosyl-N2-,6-disulo-beta-D-glucosamine = GLUCURONATE + N6-O-disulfo-D-glucosamine

Names: glucuronosyl-disulfoglucosamine glucuronidase; 3-D-glucuronsyl-2-N,6-disulfo-beta-D-glucosamine glucuronohydrolase; 3-D-glucuronsyl-N2,6-disulfo-beta-D-glucosamine glucuronohydrolase; 3.2.1.56-RXN.c; glycuronidase
EC numbers: 3.2.1.56 (glucuronosyl-disulfoglucosamine glucuronidase)
Source identifiers: ModelSEED rxn17974
MetaNetX MNXR174366
